Copper (part 5 of 5)
Mus musculus, Comparative Toxicogenomics Database, MeSH D003300

- Clioquinol inhibits the reaction [[[Copper co-treated with Cholesterol] affects glutathione metabolic process] which results in decreased abundance of Glutathione], in Brain (PMID 25856695)
- [Copper co-treated with Cholesterol] affects glutathione metabolic process, in Brain (PMID 25856695)
- [[Copper co-treated with Cholesterol] affects glutathione metabolic process] which results in decreased abundance of Glutathione, in Brain (PMID 25856695)
- [cupric chloride results in increased abundance of Copper] promotes the reaction [[[lead acetate results in increased abundance of Lead] which affects glutathione metabolic process] which results in decreased abundance of Glutathione], in Neurons, Cell Line, Transformed (PMID 40010429)
- [cupric chloride results in increased abundance of Copper] which affects glutathione metabolic process, in Neurons, Cell Line, Transformed (PMID 40010429)
- [[cupric chloride results in increased abundance of Copper] which affects glutathione metabolic process] which results in decreased abundance of Glutathione, in Neurons, Cell Line, Transformed (PMID 40010429)
- [lead acetate results in increased abundance of Lead] promotes the reaction [[[cupric chloride results in increased abundance of Copper] which affects glutathione metabolic process] which results in decreased abundance of Glutathione], in Neurons, Cell Line, Transformed (PMID 40010429)
- Copper results in increased histone H3-K9 dimethylation, in Organ of Corti, Hair Cells, Auditory (PMID 23429292)
- [[Copper Sulfate results in increased abundance of Copper] which results in increased lipid catabolic process] which results in increased abundance of Malondialdehyde, in Testis, Germ Cells, Cell Line, Transformed, Intracellular Space (PMID 31491480)
- Acetylcysteine inhibits the reaction [[cupric chloride results in increased abundance of Copper] promotes the reaction [[[lead acetate results in increased abundance of Lead] which results in increased lipid oxidation] which results in increased abundance of Malondialdehyde]], in Neurons, Cell Line, Transformed (PMID 40010429)
- Acetylcysteine inhibits the reaction [[lead acetate results in increased abundance of Lead] promotes the reaction [[[cupric chloride results in increased abundance of Copper] which results in increased lipid oxidation] which results in increased abundance of Malondialdehyde]], in Neurons, Cell Line, Transformed (PMID 40010429)
- Clioquinol inhibits the reaction [[Copper co-treated with Cholesterol] results in increased lipid oxidation], in Brain (PMID 25856695)
- Clioquinol inhibits the reaction [[[Copper co-treated with Cholesterol] results in increased lipid oxidation] which results in increased abundance of Thiobarbituric Acid Reactive Substances], in Brain (PMID 25856695)
- [Copper co-treated with Cholesterol] results in increased lipid oxidation, in Brain (PMID 25856695)
- [[Copper co-treated with Cholesterol] results in increased lipid oxidation] which results in increased abundance of Thiobarbituric Acid Reactive Substances, in Brain (PMID 25856695)
- [cupric chloride results in increased abundance of Copper] promotes the reaction [[[lead acetate results in increased abundance of Lead] which results in increased lipid oxidation] which results in increased abundance of Malondialdehyde], in Neurons, Cell Line, Transformed (PMID 40010429)
- [cupric chloride results in increased abundance of Copper] which results in increased lipid oxidation, in Neurons, Cell Line, Transformed (PMID 40010429)
- [[cupric chloride results in increased abundance of Copper] which results in increased lipid oxidation] which results in increased abundance of Malondialdehyde, in Neurons, Cell Line, Transformed (PMID 40010429)
- [lead acetate results in increased abundance of Lead] promotes the reaction [[[cupric chloride results in increased abundance of Copper] which results in increased lipid oxidation] which results in increased abundance of Malondialdehyde], in Neurons, Cell Line, Transformed (PMID 40010429)
- mitoquinone inhibits the reaction [[cupric chloride results in increased abundance of Copper] promotes the reaction [[[lead acetate results in increased abundance of Lead] which results in increased lipid oxidation] which results in increased abundance of Malondialdehyde]], in Neurons, Cell Line, Transformed (PMID 40010429)
- mitoquinone inhibits the reaction [[lead acetate results in increased abundance of Lead] promotes the reaction [[[cupric chloride results in increased abundance of Copper] which results in increased lipid oxidation] which results in increased abundance of Malondialdehyde]], in Neurons, Cell Line, Transformed (PMID 40010429)
- tetrathiomolybdate inhibits the reaction [[cupric chloride results in increased abundance of Copper] promotes the reaction [[[lead acetate results in increased abundance of Lead] which results in increased lipid oxidation] which results in increased abundance of Malondialdehyde]], in Neurons, Cell Line, Transformed (PMID 40010429)
- tetrathiomolybdate inhibits the reaction [[lead acetate results in increased abundance of Lead] promotes the reaction [[[cupric chloride results in increased abundance of Copper] which results in increased lipid oxidation] which results in increased abundance of Malondialdehyde]], in Neurons, Cell Line, Transformed (PMID 40010429)
- Copper results in decreased memory (PMID 30923833)
- [Copper Sulfate results in increased abundance of Copper] which results in increased microglial cell activation, in Mesencephalon, Microglia (PMID 36775208)
- [[Copper Sulfate results in increased abundance of Copper] which results in increased microglial cell activation] which results in increased expression of AIF1 protein, in Mesencephalon, Microglia (PMID 36775208)
- [Copper Sulfate results in increased abundance of Copper] which results in increased mitochondrion, in Testis, Germ Cells, Cell Line, Transformed (PMID 31491480)
- [Copper co-treated with Lead co-treated with Cadmium co-treated with Zinc co-treated with Mercury co-treated with Chromium co-treated with Manganese co-treated with Nickel] affects mitotic cell cycle process, in Epidermis, Cell Line (PMID 28035397)
- [[Copper co-treated with Lead co-treated with Cadmium co-treated with Zinc co-treated with Mercury co-treated with Chromium co-treated with Manganese co-treated with Nickel] affects mitotic cell cycle process] which results in decreased mitotic G1 phase, in Epidermis, Cell Line (PMID 28035397)
- [[Copper co-treated with Lead co-treated with Cadmium co-treated with Zinc co-treated with Mercury co-treated with Chromium co-treated with Manganese co-treated with Nickel] affects mitotic cell cycle process] which results in decreased mitotic G2 phase, in Epidermis, Cell Line (PMID 28035397)
- [[Copper co-treated with Lead co-treated with Cadmium co-treated with Zinc co-treated with Mercury co-treated with Chromium co-treated with Manganese co-treated with Nickel] affects mitotic cell cycle process] which results in increased mitotic S phase, in Epidermis, Cell Line (PMID 28035397)
- Copper affects motor behavior, in Brain (PMID 37717680)
- [Copper Sulfate results in increased abundance of Copper] which results in decreased neuron death, in Mesencephalon, Dopaminergic Neurons (PMID 36775208)
- Copper analog inhibits the reaction [Lipopolysaccharides results in increased nitric oxide biosynthetic process], in Macrophages, Cell Line (PMID 23882024)
- Copper inhibits the reaction [Lipopolysaccharides results in increased nitric oxide biosynthetic process], in Macrophages, Cell Line (PMID 23882024)
- Copper analog results in decreased phagocytosis, in Macrophages, Cell Line (PMID 23882024)
- [Nickel analog co-treated with Copper analog] results in decreased phagocytosis, in Macrophages, Cell Line (PMID 24977413)
- Copper results in increased positive regulation of apoptotic process, in Hippocampus (PMID 34676557)
- [Disulfiram binds to Copper] which results in increased positive regulation of apoptotic process, in Pleura, Cell Line, Tumor (PMID 24690739)
- [[Copper co-treated with Oxygen] results in increased chemical synthesis of 2-tert-butyl-4-quinone] which results in increased positive regulation of cell death, in 3T3 Cells (PMID 22466069)
- Copper results in increased positive regulation of cell death, in Liver, Fibroblasts, Cells, Cultured (PMID 24462598)
- NFE2L2 gene inhibits the reaction [Copper results in increased positive regulation of cell death], in Liver, Fibroblasts, Cells, Cultured (PMID 24462598)
- NRF1 gene inhibits the reaction [Copper results in increased positive regulation of cell death], in Liver, Fibroblasts, Cells, Cultured (PMID 24462598)
- Copper deficiency results in decreased positive regulation of cell population proliferation, in Endothelial Cells (PMID 24013775)
- [[cupric chloride results in increased abundance of Copper] co-treated with [zinc chloride results in increased abundance of Zinc]] results in increased positive regulation of JNK cascade, in Hypothalamus, Neurons, Cell Line (PMID 30768131)
- [Disulfiram binds to Copper] which results in increased positive regulation of JNK cascade, in Pleura, Cell Line, Tumor (PMID 24690739)
- pyrazolanthrone inhibits the reaction [[[cupric chloride results in increased abundance of Copper] co-treated with [zinc chloride results in increased abundance of Zinc]] results in increased positive regulation of JNK cascade], in Hypothalamus, Neurons, Cell Line (PMID 30768131)
- [[cupric chloride results in increased abundance of Copper] co-treated with [zinc chloride results in increased abundance of Zinc]] results in increased positive regulation of neuron apoptotic process, in Hypothalamus, Neurons, Cell Line (PMID 30768131)
- pyrazolanthrone inhibits the reaction [[[cupric chloride results in increased abundance of Copper] co-treated with [zinc chloride results in increased abundance of Zinc]] results in increased positive regulation of neuron apoptotic process], in Hypothalamus, Neurons, Cell Line (PMID 30768131)
- [Aluminum co-treated with Copper] inhibits the reaction [lipopolysaccharide, Escherichia coli O111 B4 results in increased positive regulation of p38MAPK cascade], in Macrophages, Cell Line (PMID 23690655)
- [Disulfiram binds to Copper] which results in increased positive regulation of p38MAPK cascade, in Pleura, Cell Line, Tumor (PMID 24690739)
- Copper inhibits the reaction [Lipopolysaccharides results in increased positive regulation of phagocytosis], in Monocytes (PMID 27122238)
- [Disulfiram binds to Copper] which results in increased positive regulation of protein ubiquitination, in Pleura, Cell Line, Tumor (PMID 24690739)
- Copper results in increased positive regulation of reactive oxygen species biosynthetic process, in Hippocampus (PMID 34676557)
- [[Particulate Matter results in increased abundance of Copper] which results in increased positive regulation of reactive oxygen species biosynthetic process] which results in increased abundance of Reactive Oxygen Species, in RAW 264.7 Cells (PMID 32007923)
- Clioquinol inhibits the reaction [[Copper co-treated with Cholesterol] results in decreased positive regulation of superoxide dismutase activity], in Brain (PMID 25856695)
- [Copper co-treated with Cholesterol] results in decreased positive regulation of superoxide dismutase activity, in Brain (PMID 25856695)
- Copper results in increased positive regulation of transcription from RNA polymerase II promoter in response to oxidative stress, in Liver, Fibroblasts, Cells, Cultured (PMID 24462598)
- NFE2L2 gene promotes the reaction [Copper results in increased positive regulation of transcription from RNA polymerase II promoter in response to oxidative stress], in Liver, Fibroblasts, Cells, Cultured (PMID 24462598)
- [Copper Sulfate results in increased abundance of Copper] which results in increased protein lipidation, in Mesencephalon (PMID 36775208)
- [Copper Sulfate results in increased abundance of Copper] which results in increased protein nitrosylation, in Mesencephalon (PMID 36775208)
- [[Copper Sulfate results in increased abundance of Copper] which results in increased protein nitrosylation] which results in increased abundance of 3-nitrotyrosine, in Mesencephalon (PMID 36775208)
- [Copper Sulfate results in increased abundance of Copper] which results in increased protein ubiquitination, in Mesencephalon (PMID 36775208)
- [Copper Sulfate results in increased abundance of Copper] which results in increased reactive oxygen species biosynthetic process, in Testis, Germ Cells, Cell Line, Transformed, Intracellular Space (PMID 31491480)
- Acetylcysteine inhibits the reaction [[cupric chloride results in increased abundance of Copper] promotes the reaction [[[lead acetate results in increased abundance of Lead] which results in increased reactive oxygen species metabolic process] which results in increased abundance of Reactive Oxygen Species]], in Neurons, Cell Line, Transformed (PMID 40010429)
- Acetylcysteine inhibits the reaction [[lead acetate results in increased abundance of Lead] promotes the reaction [[[cupric chloride results in increased abundance of Copper] which results in increased reactive oxygen species metabolic process] which results in increased abundance of Reactive Oxygen Species]], in Neurons, Cell Line, Transformed (PMID 40010429)
- [Copper co-treated with Lead co-treated with Cadmium co-treated with Zinc co-treated with Mercury co-treated with Chromium co-treated with Manganese co-treated with Nickel] affects reactive oxygen species metabolic process, in Epidermis, Cell Line (PMID 28035397)
- [[Copper co-treated with Lead co-treated with Cadmium co-treated with Zinc co-treated with Mercury co-treated with Chromium co-treated with Manganese co-treated with Nickel] affects reactive oxygen species metabolic process] which results in increased abundance of Reactive Oxygen Species, in Epidermis, Cell Line (PMID 28035397)
- [cupric chloride results in increased abundance of Copper] promotes the reaction [[[lead acetate results in increased abundance of Lead] which results in increased reactive oxygen species metabolic process] which results in increased abundance of Reactive Oxygen Species], in Neurons, Cell Line, Transformed (PMID 40010429)
- [cupric chloride results in increased abundance of Copper] which results in increased reactive oxygen species metabolic process, in Neurons, Cell Line, Transformed (PMID 40010429)
- [[cupric chloride results in increased abundance of Copper] which results in increased reactive oxygen species metabolic process] which results in increased abundance of Reactive Oxygen Species, in Neurons, Cell Line, Transformed (PMID 40010429)
- [lead acetate results in increased abundance of Lead] promotes the reaction [[[cupric chloride results in increased abundance of Copper] which results in increased reactive oxygen species metabolic process] which results in increased abundance of Reactive Oxygen Species], in Neurons, Cell Line, Transformed (PMID 40010429)
- mitoquinone inhibits the reaction [[cupric chloride results in increased abundance of Copper] promotes the reaction [[[lead acetate results in increased abundance of Lead] which results in increased reactive oxygen species metabolic process] which results in increased abundance of Reactive Oxygen Species]], in Neurons, Cell Line, Transformed (PMID 40010429)
- mitoquinone inhibits the reaction [[lead acetate results in increased abundance of Lead] promotes the reaction [[[cupric chloride results in increased abundance of Copper] which results in increased reactive oxygen species metabolic process] which results in increased abundance of Reactive Oxygen Species]], in Neurons, Cell Line, Transformed (PMID 40010429)
- tetrathiomolybdate inhibits the reaction [[cupric chloride results in increased abundance of Copper] promotes the reaction [[[lead acetate results in increased abundance of Lead] which results in increased reactive oxygen species metabolic process] which results in increased abundance of Reactive Oxygen Species]], in Neurons, Cell Line, Transformed (PMID 40010429)
- tetrathiomolybdate inhibits the reaction [[lead acetate results in increased abundance of Lead] promotes the reaction [[[cupric chloride results in increased abundance of Copper] which results in increased reactive oxygen species metabolic process] which results in increased abundance of Reactive Oxygen Species]], in Neurons, Cell Line, Transformed (PMID 40010429)
- [Copper Sulfate results in increased abundance of Copper] which affects regulation of cell size, in Testis, Germ Cells, Cell Line, Transformed (PMID 31491480)
- Copper affects regulation of mitochondrial membrane potential, in Macrophages, Cell Line (PMID 23882024)
- Copper affects regulation of mitochondrial membrane potential, in Macrophages, Cells, Cultured (PMID 23882024)
- Copper analog affects regulation of mitochondrial membrane potential, in Macrophages, Cell Line (PMID 23882024)
- Copper analog affects regulation of mitochondrial membrane potential, in Macrophages, Cells, Cultured (PMID 23882024)
- [Copper Sulfate results in increased abundance of Copper] which affects regulation of mitochondrial membrane potential, in Testis, Germ Cells, Cell Line, Transformed, Mitochondria (PMID 31491480)
- Acetylcysteine inhibits the reaction [[cupric chloride results in increased abundance of Copper] inhibits the reaction [[lead acetate results in increased abundance of Lead] which results in increased superoxide dismutase activity]], in Neurons, Cell Line, Transformed (PMID 40010429)
- Acetylcysteine inhibits the reaction [[cupric chloride results in increased abundance of Copper] inhibits the reaction [[[lead acetate results in increased abundance of Lead] which results in increased superoxide dismutase activity] which results in increased activity of SOD1 protein]], in Neurons, Cell Line, Transformed (PMID 40010429)
- Acetylcysteine inhibits the reaction [[cupric chloride results in increased abundance of Copper] inhibits the reaction [[[lead acetate results in increased abundance of Lead] which results in increased superoxide dismutase activity] which results in increased activity of SOD2 protein]], in Neurons, Cell Line, Transformed (PMID 40010429)
- Acetylcysteine inhibits the reaction [[lead acetate results in increased abundance of Lead] inhibits the reaction [[cupric chloride results in increased abundance of Copper] which results in increased superoxide dismutase activity]], in Neurons, Cell Line, Transformed (PMID 40010429)
- Acetylcysteine inhibits the reaction [[lead acetate results in increased abundance of Lead] inhibits the reaction [[[cupric chloride results in increased abundance of Copper] which results in increased superoxide dismutase activity] which results in increased activity of SOD1 protein]], in Neurons, Cell Line, Transformed (PMID 40010429)
- Acetylcysteine inhibits the reaction [[lead acetate results in increased abundance of Lead] inhibits the reaction [[[cupric chloride results in increased abundance of Copper] which results in increased superoxide dismutase activity] which results in increased activity of SOD2 protein]], in Neurons, Cell Line, Transformed (PMID 40010429)
- [cupric chloride results in increased abundance of Copper] inhibits the reaction [[lead acetate results in increased abundance of Lead] which results in increased superoxide dismutase activity], in Neurons, Cell Line, Transformed (PMID 40010429)
- [cupric chloride results in increased abundance of Copper] inhibits the reaction [[[lead acetate results in increased abundance of Lead] which results in increased superoxide dismutase activity] which results in increased activity of SOD1 protein], in Neurons, Cell Line, Transformed (PMID 40010429)
- [cupric chloride results in increased abundance of Copper] inhibits the reaction [[[lead acetate results in increased abundance of Lead] which results in increased superoxide dismutase activity] which results in increased activity of SOD2 protein], in Neurons, Cell Line, Transformed (PMID 40010429)
- [cupric chloride results in increased abundance of Copper] which results in increased superoxide dismutase activity, in Neurons, Cell Line, Transformed (PMID 40010429)
- [[cupric chloride results in increased abundance of Copper] which results in increased superoxide dismutase activity] which results in increased activity of SOD1 protein, in Neurons, Cell Line, Transformed (PMID 40010429)
- [[cupric chloride results in increased abundance of Copper] which results in increased superoxide dismutase activity] which results in increased activity of SOD2 protein, in Neurons, Cell Line, Transformed (PMID 40010429)
- [lead acetate results in increased abundance of Lead] inhibits the reaction [[cupric chloride results in increased abundance of Copper] which results in increased superoxide dismutase activity], in Neurons, Cell Line, Transformed (PMID 40010429)
- [lead acetate results in increased abundance of Lead] inhibits the reaction [[[cupric chloride results in increased abundance of Copper] which results in increased superoxide dismutase activity] which results in increased activity of SOD1 protein], in Neurons, Cell Line, Transformed (PMID 40010429)
- [lead acetate results in increased abundance of Lead] inhibits the reaction [[[cupric chloride results in increased abundance of Copper] which results in increased superoxide dismutase activity] which results in increased activity of SOD2 protein], in Neurons, Cell Line, Transformed (PMID 40010429)
- mitoquinone inhibits the reaction [[cupric chloride results in increased abundance of Copper] inhibits the reaction [[lead acetate results in increased abundance of Lead] which results in increased superoxide dismutase activity]], in Neurons, Cell Line, Transformed (PMID 40010429)
- mitoquinone inhibits the reaction [[cupric chloride results in increased abundance of Copper] inhibits the reaction [[[lead acetate results in increased abundance of Lead] which results in increased superoxide dismutase activity] which results in increased activity of SOD1 protein]], in Neurons, Cell Line, Transformed (PMID 40010429)
- mitoquinone inhibits the reaction [[cupric chloride results in increased abundance of Copper] inhibits the reaction [[[lead acetate results in increased abundance of Lead] which results in increased superoxide dismutase activity] which results in increased activity of SOD2 protein]], in Neurons, Cell Line, Transformed (PMID 40010429)
- mitoquinone inhibits the reaction [[lead acetate results in increased abundance of Lead] inhibits the reaction [[cupric chloride results in increased abundance of Copper] which results in increased superoxide dismutase activity]], in Neurons, Cell Line, Transformed (PMID 40010429)
- mitoquinone inhibits the reaction [[lead acetate results in increased abundance of Lead] inhibits the reaction [[[cupric chloride results in increased abundance of Copper] which results in increased superoxide dismutase activity] which results in increased activity of SOD1 protein]], in Neurons, Cell Line, Transformed (PMID 40010429)
- mitoquinone inhibits the reaction [[lead acetate results in increased abundance of Lead] inhibits the reaction [[[cupric chloride results in increased abundance of Copper] which results in increased superoxide dismutase activity] which results in increased activity of SOD2 protein]], in Neurons, Cell Line, Transformed (PMID 40010429)
- tetrathiomolybdate inhibits the reaction [[cupric chloride results in increased abundance of Copper] inhibits the reaction [[lead acetate results in increased abundance of Lead] which results in increased superoxide dismutase activity]], in Neurons, Cell Line, Transformed (PMID 40010429)
- tetrathiomolybdate inhibits the reaction [[cupric chloride results in increased abundance of Copper] inhibits the reaction [[[lead acetate results in increased abundance of Lead] which results in increased superoxide dismutase activity] which results in increased activity of SOD1 protein]], in Neurons, Cell Line, Transformed (PMID 40010429)
- tetrathiomolybdate inhibits the reaction [[cupric chloride results in increased abundance of Copper] inhibits the reaction [[[lead acetate results in increased abundance of Lead] which results in increased superoxide dismutase activity] which results in increased activity of SOD2 protein]], in Neurons, Cell Line, Transformed (PMID 40010429)
- tetrathiomolybdate inhibits the reaction [[lead acetate results in increased abundance of Lead] inhibits the reaction [[cupric chloride results in increased abundance of Copper] which results in increased superoxide dismutase activity]], in Neurons, Cell Line, Transformed (PMID 40010429)
- [Copper Sulfate results in increased abundance of Copper] which results in increased vacuole organization, in Testis, Germ Cells, Cell Line, Transformed (PMID 31491480)
